3-benzyl-7-(2-benzoxazolyl)thio-1,2,3-triazolo(4,5-d)pyrimidine
Sus scrofa, Comparative Toxicogenomics Database, MeSH C511179

Interactions in context:
- 3-benzyl-7-(2-benzoxazolyl)thio-1,2,3-triazolo(4,5-d)pyrimidine inhibits the reaction [Aldosterone results in increased activity of NFE2L2 protein] (PMID 24512358)
